# LTA
Organism: Homo sapiens
Identifier: P01374
Protein name: Lymphotoxin-alpha

Regulation collected from pathway and interaction resources:
Signalling regulators without a cited paper, each activates LTA: IFNG, IL4, STAT5A, STAT5B, STAT6 [Wang]
Signalling regulators without a cited paper, each inhibits LTA: MON1B [Wang]
NFKB1 (Nuclear factor NF-kappa-B p105 subunit) induces transcription of LTA [ENCODE-proximal, ExTRI, GEREDB, KEGG, RegNetwork, TRED, DoRothEA confidence A; PMID 18990758, 19126379, 2104232]
FOXP3 (Forkhead box protein P3) regulates transcription of LTA [HTRIdb; PMID 20554955]
MSC (Musculin) represses transcription of LTA [CytReg, TRRUST, DoRothEA confidence D; PMID 15052269]
NFKB2 (Nuclear factor NF-kappa-B p100 subunit) induces transcription of LTA [ExTRI, HOCOMOCO, JASPAR, KEGG, DoRothEA confidence C; PMID 2104232]
SALL4 (Sal-like protein 4) represses transcription of LTA [CytReg; PMID 18487508]
STAT4 (Signal transducer and activator of transcription 4) represses transcription of LTA [CytReg; PMID 19710469]
TCF3 (Transcription factor E2-alpha) represses transcription of LTA [CytReg; PMID 15052269]
TFAP4 (Transcription factor AP-4) represses transcription of LTA [CytReg; PMID 15052269]
Transcription factors without a cited paper, each regulates transcription of LTA: RELB [HOCOMOCO, KEGG, DoRothEA confidence C]
Binding partners, no direction known: LGALS2 [HPRD, Lit-BM-17, SPIKE; PMID 15129282]; LTA [DIP, HINT, HPRD, Lit-BM-17; PMID 8387891, 11164894, 24248355, 9235946, 23815148]; LTB [BioGRID, DIP, HINT, HPRD, InnateDB; PMID 9235946, 9317127, 8621492, 24248355, 7995952, 7916655, 8171323]; SLC30A2 [HINT, HuRI; PMID 25910212]; TUBA1A [HINT, SPIKE; PMID 15129282, 33961781]

Intercellular roles and location: cell surface ligand, extracellular, intracellular, ligand, secreted, transmembrane